# NCOA3
Type: protein
Organism: Homo sapiens
Identifier: Q9Y6Q9
Protein name: Nuclear receptor coactivator 3

Curated causal relations that act on it:
ABL1 (Tyrosine-protein kinase ABL1) up-regulates NCOA3 by phosphorylation at Tyr1357 (HPQAASIyQSSEMKG).
  Evidence (PMID 18765637; Homo sapiens): Tyrosine phosphorylation of the nuclear receptor coactivator aib1/src-3 is enhanced by abl kinase and is required for its activity in cancer cellstyrosine kinase directly phosphorylates aib1/src-3 at y1357 and modulates the association of aib1 with c-abl, eralpha, the transcriptional cofactor p300,

CHUK (Inhibitor of nuclear factor kappa-B kinase subunit alpha) up-regulates NCOA3 by phosphorylation at Ser857 (PPYNRAVsLDSPVSV).
  Evidence (PMID 22505454; Homo sapiens, lung cancer cell): Herein, we report the successful identification of six functional in vivo src-3 phosphorylation sites.
  Evidence (PMID 15808510; Homo sapiens, breast cancer cell): Ikkalpha phosphorylates eralpha, aib1/src-3, and histone h3.
  Evidence (PMID 15383283; Homo sapiens): Herein, we report the successful identification of six functional in vivo src-3 phosphorylation sites.

CSNK1D (Casein kinase I isoform delta) up-regulates NCOA3 by phosphorylation at Ser601 (SDKESKEsSVEGAEN).
  Evidence (PMID 19339517; Homo sapiens, breast cancer cell): In this study, we show that both eralpha and aib1 are substrates for ck1delta in vitro, and identify a novel aib1 phosphorylation site (s601) targeted by ck1delta, significant for the co-activator function of aib1.

IKBKB (Inhibitor of nuclear factor kappa-B kinase subunit beta) up-regulates the activity of NCOA3 by phosphorylation.
  Evidence (PMID 11971985; Homo sapiens, HeLa cell): We demonstrated the in vitro phosphorylation of SRC-3 by the two catalytic subunits of the IKK complex, IKKα and IKKβ. IKK kinase activity is required for synergistic activation with SRC-3

MAPK14 (Mitogen-activated protein kinase 14) up-regulates the activity of NCOA3 by phosphorylation at Ser867 (SPVSVGSsPPVKNIS), Ser505 (SPVAGVHsPMASSGN), Ser543 (SLLSTLSsPGPKLDN), Ser860 (NRAVSLDsPVSVGSS).
  Evidence (PMID 15383283; Homo sapiens, MCF-7 cell): P38 MAPK and JNK can phosphorylate multiple sites on SRC-3, including S505, S543, S860, and S867. Our results suggest that several kinases are important for phosphorylating SRC-3 and enhancing its interaction with DNA-dependent transcription factors and other coactivators.

MAPK6 (Mitogen-activated protein kinase 6) up-regulates NCOA3 by phosphorylation at Ser857 (PPYNRAVsLDSPVSV).
  Evidence (PMID 22505454; Homo sapiens, lung cancer cell): Here, we report that erk3 interacted with and phosphorylated steroid receptor coactivator 3 (src-3), an oncogenic protein overexpressed in multiple human cancers at serine 857 (s857)

PFKFB4 (6-phosphofructo-2-kinase/fructose-2,6-bisphosphatase 4) up-regulates the activity of NCOA3 by phosphorylation at Ser857 (PPYNRAVsLDSPVSV).
  Evidence (PMID 29615789; Homo sapiens, HEK-293 cell): PFKFB4, a regulatory enzyme that synthesizes an allosteric stimulator of glycolysis2, was found to be a robust stimulator of SRC-3 that co-activates estrogen receptor (ER). PFKFB4 phosphorylates SRC-3 at serine 857 (S857) enhancing its transcriptional activity, whereas either suppression of PFKFB4 or ectopic expression of a phosphorylation-deficient SRC-3 mutant S857A (SRC-3S857A) significantly abolishes SRC-3-mediated transcriptional output

PRKACA (cAMP-dependent protein kinase catalytic subunit alpha) up-regulates NCOA3 by phosphorylation at Ser857 (PPYNRAVsLDSPVSV).
  Evidence (PMID 15383283; Homo sapiens): Herein, we report the successful identification of six functional in vivo src-3 phosphorylation sites.
  Evidence (PMID 22505454; Homo sapiens): Herein, we report the successful identification of six functional in vivo src-3 phosphorylation sites.

SPOP (Speckle-type POZ protein) destabilizes NCOA3 by binding.
  Evidence (PMID 24239470; Homo sapiens): Mutations in SPOP represent the most common point mutations in primary prostate cancer,with recurrent mutations in SPOP in 6% to 15% of multiple independent cohorts. Wild-type SPOP will bind and promote the degradation of SRC-3,whereas prostate cancer–derived SPOP mutants lose this ability,leading to increased androgen signaling in certain model systems.
  Evidence (PMID 25278611; Homo sapiens, HEK-293 cell): Here, we analyzed changes in the ubiquitin landscape induced by prostate cancer-associated mutations of SPOP, an E3 ubiquitin ligase substrate-binding protein. SPOP mutants impaired ubiquitylation of a subset of proteins in a dominant-negative fashion. Of these, DEK and TRIM24 emerged as effector substrates consistently up-regulated by SPOP mutants. Up-regulation of DEK, TRIM24 and NCOA3 is a feature of prostate cancer SPOP mutations.

CDK1 (Cyclin-dependent kinase 1) down-regulates NCOA3 by phosphorylation at Ser728 (VVKQEQLsPKKKENN); acting in CyclinB/CDK1.
  Evidence (PMID 22163316; Homo sapiens): We demonstrate that aib1 is phosphorylated on ser728 and ser867 by cdk1/cyclin b at the onset of mitosis and remains phosphorylated until exit from m phase.

CHKA (Choline kinase alpha) destabilizes NCOA3 by phosphorylation.
  Evidence (PMID 21577200; Homo sapiens): First, by using purified recombinant SRC-3 (XREF_FIG) and CKI proteins, we found that CKI is able to phosphorylate SRC-3 (XREF_FIG).

CyclinB/CDK1 (complex: CDK1, CCNB1) down-regulates NCOA3 by phosphorylation at Ser728 (VVKQEQLsPKKKENN).
  Evidence (PMID 22163316; Homo sapiens): We demonstrate that aib1 is phosphorylated on ser728 and ser867 by cdk1/cyclin b at the onset of mitosis and remains phosphorylated until exit from m phase.

DYRK3 (Dual specificity tyrosine-phosphorylation-regulated kinase 3) down-regulates the activity of NCOA3 by phosphorylation at Ser1330 (PAFGRVSsPPNAMMS).
  Evidence (PMID 31066068; Homo sapiens, hepatoma cell line): Mechanistically, Dyrk3 directly phosphorylated NCOA3 at Ser-1330, disrupting its binding to ATF4 and thereby causing the inhibition of ATF4 transcriptional activity.

GSK3A (Glycogen synthase kinase-3 alpha) destabilizes NCOA3 by phosphorylation at Ser509 (GVHSPMAsSGNTGNH).
  Evidence (PMID 17574025; Homo sapiens, MCF-7 cell): GSK3 Phosphorylates SRC-3 on S505.In this report, we identified GSK3 as a kinase that phosphorylates SRC-3 on S505 and demonstrated that this phosphorylation modulates SRC-3 transcriptional function and turnover.

Cullin 7-RBX1-Skp1 (complex: RBX1, SKP1, CUL7) destabilizes NCOA3 by ubiquitination.
  Evidence (PMID 25278611; Homo sapiens, HEK-293 cell): Here, we analyzed changes in the ubiquitin landscape induced by prostate cancer-associated mutations of SPOP, an E3 ubiquitin ligase substrate-binding protein. SPOP mutants impaired ubiquitylation of a subset of proteins in a dominant-negative fashion. Of these, DEK and TRIM24 emerged as effector substrates consistently up-regulated by SPOP mutants. Up-regulation of DEK, TRIM24 and NCOA3 is a feature of prostate cancer SPOP mutations.

SCF-FBW7 (complex: SKP1, CUL1, FBXW7) destabilizes NCOA3 by ubiquitination.
  Evidence (PMID 17574025; Homo sapiens, MCF-7 cell): We identified SCFFbw7α as an E3 ligase that binds to SRC-3 in an S505 phosphorylation-dependent manner (Figure 4Ci) and that is responsible for the further ubiquitination of SRC-3 (Figure 4A).